Anthocyanin biosynthesis in Petunia hybrida (Petunia)

Class: Pigment biosynthesis

Member: Leucoanthocyanidin dioxygenase, gene ANT17, UniProt P51092, EC 1.14.20.4
  a (2R,3S,4S)-leucoanthocyanidin + 2-oxoglutarate + O2 = a 4-H-anthocyanidin with a 3-hydroxy group + succinate + CO2 + 2 H2O [RHEA:54432]
  Cofactors: Fe cation, L-ascorbate
Member: Flavonoid 3',5'-hydroxylase 1, gene CYP75A1, UniProt P48418, EC 1.14.14.81
  a 3',5'-unsubstituted flavanone + 2 reduced [NADPH--hemoprotein reductase] + 2 O2 => a 3',5'-dihydroxyflavanone + 2 oxidized [NADPH--hemoprotein reductase] + 2 H2O + 2 H(+) [RHEA:55448] PMID:10476065
  a 3',5'-unsubstituted flavanone + reduced [NADPH--hemoprotein reductase] + O2 => a 3'-hydroxy,5'-unsubstituted flavanone + oxidized [NADPH--hemoprotein reductase] + H2O + H(+) [RHEA:10592] PMID:10476065
  a 3'-hydroxy,5'-unsubstituted flavanone + reduced [NADPH--hemoprotein reductase] + O2 => a 3',5'-dihydroxyflavanone + oxidized [NADPH--hemoprotein reductase] + H2O + H(+) [RHEA:18797] PMID:10476065
  (2S)-naringenin + 2 reduced [NADPH--hemoprotein reductase] + 2 O2 => (2S)-dihydrotricetin + 2 oxidized [NADPH--hemoprotein reductase] + 2 H2O + 2 H(+) [RHEA:61104] PMID:10476065
  (2S)-naringenin + reduced [NADPH--hemoprotein reductase] + O2 => (S)-eriodictyol + oxidized [NADPH--hemoprotein reductase] + H2O + H(+) [RHEA:61096] PMID:10476065
  (S)-eriodictyol + reduced [NADPH--hemoprotein reductase] + O2 => (2S)-dihydrotricetin + oxidized [NADPH--hemoprotein reductase] + H2O + H(+) [RHEA:61100] PMID:10476065
  apigenin + reduced [NADPH--hemoprotein reductase] + O2 => luteolin + oxidized [NADPH--hemoprotein reductase] + H2O + H(+) [RHEA:79895] PMID:10476065
  luteolin + reduced [NADPH--hemoprotein reductase] + O2 => tricetin + oxidized [NADPH--hemoprotein reductase] + H2O + H(+) [RHEA:86495] PMID:10476065
  (2R,3R)-dihydrokaempferol + 2 reduced [NADPH--hemoprotein reductase] + 2 O2 => (2R,3R)-dihydromyricetin + 2 oxidized [NADPH--hemoprotein reductase] + 2 H2O + 2 H(+) [RHEA:61108] PMID:10476065
  (2R,3R)-dihydrokaempferol + reduced [NADPH--hemoprotein reductase] + O2 => (2R,3R)-dihydroquercetin + oxidized [NADPH--hemoprotein reductase] + H2O + H(+) [RHEA:61112] PMID:10476065
  (2R,3R)-dihydroquercetin + reduced [NADPH--hemoprotein reductase] + O2 => (2R,3R)-dihydromyricetin + oxidized [NADPH--hemoprotein reductase] + H2O + H(+) [RHEA:61116] PMID:10476065
  kaempferol + 2 reduced [NADPH--hemoprotein reductase] + 2 O2 => myricetin + 2 oxidized [NADPH--hemoprotein reductase] + 2 H2O + 2 H(+) [RHEA:61120] PMID:10476065
  kaempferol + reduced [NADPH--hemoprotein reductase] + O2 => quercetin + oxidized [NADPH--hemoprotein reductase] + H2O + H(+) [RHEA:61124] PMID:10476065
  quercetin + reduced [NADPH--hemoprotein reductase] + O2 => myricetin + oxidized [NADPH--hemoprotein reductase] + H2O + H(+) [RHEA:61128] PMID:10476065
  Cofactors: heme
  Location: Microsome. Endoplasmic reticulum
  Evidence for the pathway: experimental (PMID:10567704)
Member: Flavonoid 3',5'-hydroxylase 2, gene CYP75A3, UniProt P48419, EC 1.14.14.81
  a 3',5'-unsubstituted flavanone + 2 reduced [NADPH--hemoprotein reductase] + 2 O2 => a 3',5'-dihydroxyflavanone + 2 oxidized [NADPH--hemoprotein reductase] + 2 H2O + 2 H(+) [RHEA:55448]
  a 3',5'-unsubstituted flavanone + reduced [NADPH--hemoprotein reductase] + O2 => a 3'-hydroxy,5'-unsubstituted flavanone + oxidized [NADPH--hemoprotein reductase] + H2O + H(+) [RHEA:10592]
  a 3'-hydroxy,5'-unsubstituted flavanone + reduced [NADPH--hemoprotein reductase] + O2 => a 3',5'-dihydroxyflavanone + oxidized [NADPH--hemoprotein reductase] + H2O + H(+) [RHEA:18797]
  (2S)-naringenin + 2 reduced [NADPH--hemoprotein reductase] + 2 O2 => (2S)-dihydrotricetin + 2 oxidized [NADPH--hemoprotein reductase] + 2 H2O + 2 H(+) [RHEA:61104]
  (2S)-naringenin + reduced [NADPH--hemoprotein reductase] + O2 => (S)-eriodictyol + oxidized [NADPH--hemoprotein reductase] + H2O + H(+) [RHEA:61096]
  (S)-eriodictyol + reduced [NADPH--hemoprotein reductase] + O2 => (2S)-dihydrotricetin + oxidized [NADPH--hemoprotein reductase] + H2O + H(+) [RHEA:61100]
  apigenin + reduced [NADPH--hemoprotein reductase] + O2 => luteolin + oxidized [NADPH--hemoprotein reductase] + H2O + H(+) [RHEA:79895]
  luteolin + reduced [NADPH--hemoprotein reductase] + O2 => tricetin + oxidized [NADPH--hemoprotein reductase] + H2O + H(+) [RHEA:86495]
  (2R,3R)-dihydrokaempferol + 2 reduced [NADPH--hemoprotein reductase] + 2 O2 => (2R,3R)-dihydromyricetin + 2 oxidized [NADPH--hemoprotein reductase] + 2 H2O + 2 H(+) [RHEA:61108]
  (2R,3R)-dihydrokaempferol + reduced [NADPH--hemoprotein reductase] + O2 => (2R,3R)-dihydroquercetin + oxidized [NADPH--hemoprotein reductase] + H2O + H(+) [RHEA:61112]
  (2R,3R)-dihydroquercetin + reduced [NADPH--hemoprotein reductase] + O2 => (2R,3R)-dihydromyricetin + oxidized [NADPH--hemoprotein reductase] + H2O + H(+) [RHEA:61116]
  kaempferol + 2 reduced [NADPH--hemoprotein reductase] + 2 O2 => myricetin + 2 oxidized [NADPH--hemoprotein reductase] + 2 H2O + 2 H(+) [RHEA:61120]
  kaempferol + reduced [NADPH--hemoprotein reductase] + O2 => quercetin + oxidized [NADPH--hemoprotein reductase] + H2O + H(+) [RHEA:61124]
  quercetin + reduced [NADPH--hemoprotein reductase] + O2 => myricetin + oxidized [NADPH--hemoprotein reductase] + H2O + H(+) [RHEA:61128]
  Cofactors: heme
  Location: Microsome. Endoplasmic reticulum
Member: Dihydroflavonol 4-reductase, gene DFRA, UniProt P14720, EC 1.1.1.219, 1.1.1.234
  a (2R,3S,4S)-leucoanthocyanidin + NADP(+) = a (2R,3R)-dihydroflavonol + NADPH + H(+) [RHEA:54444]
  (2S)-flavan-4-ol + NADP(+) = (2S)-flavanone + NADPH + H(+) [RHEA:11228]
Member: Anthocyanidin-3-O-glucoside rhamnosyltransferase, gene RT, UniProt Q43716, EC 2.4.1.-
  Function: Controls the rhamnosylation of reddish anthocyanidin-3-O-glucosides, which is the first step in a series of modifications that finally yield magenta or blue/purple colored anthocyanins (PubMed:8130799, PubMed:8130800). Controls the conversion of anthocyanidin-3-O-glucosides to anthocyanidin-3-O-rutinosides (PubMed:8130800).
  Evidence for the pathway: curator inference
